Organism: Homo sapiens

Regulation collected from pathway and interaction resources:
1. TULP3 (Tubby-related protein 3) activates [this gene product] [SIGNOR; PMID 23332756]
2. Signalling regulators without a cited paper, each activates [this gene product]: DBH [HPMR, Wang]

Intercellular roles and location: cell surface, extracellular, intracellular, plasma membrane, plasma membrane transmembrane, receptor, transmembrane

Target: GPR161
Identifier: Q8N6U8
Protein name: G protein-coupled receptor 161